C14orf1: innate immunity interactions
Curated in InnateDB. Organism: Homo sapiens.

CCL18 interacts with C14orf1 (physical association). two hybrid, PMID 16169070